# (-)-Deltoin
KEGG compound C17482

[Properties]
* Formula: C19H20O5
* Exact mass: 328.1311
* Mol weight: 328.36

[Cross-references]
* CAS: 19662-71-6
* PubChem: 96023829
* ChEBI: 81122
* J-GLOBAL: J16.104G
